Nitrate reduction (assimilation) in Vibrio vulnificus (strain CMCP6)

Class: Nitrogen metabolism

Member: Cytochrome c-552, gene nrfA (VV1_3035), UniProt Q8D8E5, EC 1.7.2.2
  6 Fe(III)-[cytochrome c] + NH4(+) + 2 H2O = 6 Fe(II)-[cytochrome c] + nitrite + 8 H(+) [RHEA:13089]
  Cofactors: Ca(2+), heme c
  Location: Periplasm
  Evidence for the pathway: by sequence model
